Pathway figure: Effects of HIC and I-mfa on Axin-mediated signaling
Paper: I-mfa Domain Proteins Interact with Axin and Affect Its Regulation of the Wnt and c-Jun N-Terminal Kinase Signaling Pathways. Shuichi Kusano, et al. Mol Cell Biol. 2002 Sep;22(18):6393-6405. PMC135641, F10
Candidate Homo sapiens genes, from OCR of the figure and alias matching: WNT1, WNT2, WNT2B, WNT3, WNT3A, WNT4, WNT6, WNT7A, WNT7B, WNT8A, WNT8B, WNT9A, WNT9B, WNT10A, WNT10B, WNT11, WNT16, WNT5A, WNT5B, MAPK8, MAPK9, MAPK10, CDH1, FZR1, AXIN1, AXIN2, HNF4A, MAP3K1, MDFI, MDFIC, GSK3A, GSK3B, CTNNB1

Caption: Diagram of the effects of HIC and I-mfa on Axin-mediated signaling. (A) Effects on the Wnt Pathway. (Top panel) In the absence of HIC or I-mfa, Axin binds free β-catenin or β-catenin that is released from E-cadherin and promotes phosphorylation of β-catenin by GSK-3β and β-catenin degradation. TCF- or LEF-mediated transcription is not activated. (Middle panel) In the presence of HIC, the Axin-mediated decrease in the free β-catenin level is inhibited due to effects on Axin complex formation or GSK-3β activity. Axin inhibition of β-catenin activation of TCF- or LEF-mediated transcription is decreased. (Bottom panel) In the presence of I-mfa, the Axin-mediated decrease in the free β-catenin level is inhibited, and β-catenin activation of TCF- or LEF-mediated transcription is inhibited. (B) Effects on the JNK pathway. (Top panel) In the absence of GSK-3β, Axin binds MEKK, leading to activation of the JNK pathway. (Middle panel) HIC binding to Axin does not affect the binding of GSK-3β, and the activation of JNK is decreased. (Bottom panel) I-mfa binding to Axin does not affect the binding of GSK-3β, and the activation of JNK is decreased.
